Reactions and enzymes of one metabolic pathway
-  (EC 1.14.19); acyl-CoA (8-3)-desaturase (EC 1.14.19.44) [Homo sapiens FADS1; Mus musculus Fads1]: docosapentaenoyl-CoA + ferrocytochrome b5 + O2 + H+ = docosahexanoyl-CoA + ferricytochrome b5 + H2O
   note: natural substrates, protein
   ids: MetaCyc RXN-17119; BRENDA BS433655
-  (EC 2.3.1): malonyl-CoA + (5Z,8Z,11Z,14Z,17Z)-icosapentaenoyl-CoA + H+ = (5Z,8Z,11Z,14Z,17Z)-3-oxodocosapentaenoyl-CoA + coenzyme A + CO2
   note: natural substrates
   ids: MetaCyc RXN-13442
- very-long-chain 3-oxoacyl-CoA reductase (EC 1.1.1.330) [Homo sapiens HSD17B12; Mus musculus Hsd17b12; Saccharomyces cerevisiae S288C IFA38; Arabidopsis thaliana KCR1]: (3R,5Z,8Z,11Z,14Z,17Z)-3-hydroxydocosapentaenoyl-CoA + NADP+ = (5Z,8Z,11Z,14Z,17Z)-3-oxodocosapentaenoyl-CoA + NADPH + H+
   note: natural substrates
   ids: MetaCyc RXN-13443
- very-long-chain 3-oxoacyl-CoA reductase (EC 1.1.1.330) [Homo sapiens HSD17B12; Mus musculus Hsd17b12; Saccharomyces cerevisiae S288C IFA38; Arabidopsis thaliana KCR1]: (3R,5Z,8Z,11Z,14Z,17Z)-3-hydroxydocosapentaenoyl-CoA + NAD+ = (5Z,8Z,11Z,14Z,17Z)-3-oxodocosapentaenoyl-CoA + NADH + H+
   note: natural substrates
   ids: MetaCyc RXN-13443_WOP
- very-long-chain (3R)-3-hydroxyacyl-CoA dehydratase (EC 4.2.1.134) [Homo sapiens HACD1, HACD2, HACD3, HACD4; Mus musculus Hacd1, Hacd2, Hacd3, Hacd4; Saccharomyces cerevisiae S288C PHS1; Arabidopsis thaliana PAS2]: (3R,5Z,8Z,11Z,14Z,17Z)-3-hydroxydocosapentaenoyl-CoA = (2E,7Z,10Z,13Z,16Z,19Z)-docosahexaenoyl-CoA + H2O
   note: natural substrates
   ids: MetaCyc RXN-13444
- very-long-chain enoyl-CoA reductase (EC 1.3.1.93) [Homo sapiens TECR; Mus musculus Tecr; Saccharomyces cerevisiae S288C TSC13; Arabidopsis thaliana ECR]: (2E,7Z,10Z,13Z,16Z,19Z)-docosahexaenoyl-CoA + reduced two electron carrier = (7Z,10Z,13Z,16Z,19Z)-docosapentaenoyl-CoA + oxidized electron carrier
   note: natural substrates, generic
   ids: MetaCyc RXN-13445
-  (EC 2.3.1): (4Z,7Z,10Z,13Z,16Z,19Z)-docosahexaenoyl-CoA + glycerolipid = [glycerolipid]-(4Z,7Z,10Z,13Z,16Z,19Z)-docosahexaenoate + coenzyme A
   note: natural substrates
   ids: MetaCyc RXN-16103
Gene names in square brackets are Swiss-Prot proteins with that EC number.

Pathway: docosahexaenoate biosynthesis IV (4-desaturase, mammals) (MetaCyc pathway; reactions matched in BKMS-react)